SNX9: pathway-derived functional interactions
Reactome functional interaction network. Organism: Homo sapiens.

- SNX9 is functionally linked, without direction, to [same complex, shared input] AAK1, ACTR2, ACTR3, ADRB2, AGFG1, AMPH, AP2A1, AP2A2, AP2B1, AP2M1, AP2S1, APOB, AREG, ARPC1A, ARPC2, ARPC3, ARPC4, ARPC5, ARRB1, ARRB2, AVP, AVPR2, BIN1, BTC, CBL, CD3D, CD3G, CD4, CFTR, CHRM2, CLTA, CLTB, CLTC, CLTCL1, CTTN, DAB2, DNAJC6, DNM2, DVL2, EGF, EGFR, EPGN, EPN1, EPN2, EPS15, EPS15L1, EREG, FNBP1, FNBP1L, FZD4, GAK, GAPVD1, GRB2, HBEGF, HGS, HIP1, HIP1R, HSPA8, IGF2R, IL7R, ITSN1, KIAA0319, LDLR, LDLRAP1, LRP2, M6PR, NECAP1, OCRL, PACSIN2, PICALM, RAB5A, REPS1, REPS2, RPS27A, SCARB2, SGIP1, SH3GL2, SH3KBP1, SLC18A3, SLC2A8, STAM, STAM2, STON2, SYNJ1, SYNJ2, SYT1, SYT2, SYT9, TF, TFRC, TGFA, TGOLN2, TRIP10, UBA52, UBB, UBC, VAMP2, VAMP3, VAMP4, VAMP7, VAMP8, WASL, WNT5A.
- SNX9 is functionally linked, without direction, to [shared input] FCHO1, FCHO2, PIK3C2A.